Target: ALOX5AP
Organism: Homo sapiens
Identifier: P20292
Protein name: Arachidonate 5-lipoxygenase-activating protein

Regulation collected from pathway and interaction resources:
ALOX5 (Polyunsaturated fatty acid 5-lipoxygenase) activates ALOX5AP [BioGRID, HPRD, InnateDB, Wang; PMID 26327594, 26396238, 9445303, 19233132]
HIF1A (Hypoxia-inducible factor 1-alpha) induces transcription of ALOX5AP [ExTRI, GEREDB, TRRUST, DoRothEA confidence D; PMID 18945963, 20194722, 20448047]
NFKB1 complex induces transcription of ALOX5AP [DoRothEA-A, ExTRI, HTRI, TRRUST; PMID 15625306, 18945963, 20194722]
NFKB1+NFKB2 complex induces transcription of ALOX5AP [DoRothEA-A, ExTRI, HTRI, TRRUST; PMID 15625306, 18945963, 20194722]
NFKB1+REL complex induces transcription of ALOX5AP [DoRothEA-A, ExTRI, HTRI, TRRUST; PMID 15625306, 18945963, 20194722]
NFKB1+RELA complex induces transcription of ALOX5AP [DoRothEA-A, ExTRI, HTRI, TRRUST; PMID 15625306, 18945963, 20194722]
NFKB1+RELB complex induces transcription of ALOX5AP [DoRothEA-A, ExTRI, HTRI, TRRUST; PMID 15625306, 18945963, 20194722]
NFKB2 complex induces transcription of ALOX5AP [DoRothEA-A, ExTRI, HTRI, TRRUST; PMID 15625306, 18945963, 20194722]
NFKB2+REL complex induces transcription of ALOX5AP [DoRothEA-A, ExTRI, HTRI, TRRUST; PMID 15625306, 18945963, 20194722]
NFKB2+RELA complex induces transcription of ALOX5AP [DoRothEA-A, ExTRI, HTRI, TRRUST; PMID 15625306, 18945963, 20194722]
NFKB2+RELB complex induces transcription of ALOX5AP [DoRothEA-A, ExTRI, HTRI, TRRUST; PMID 15625306, 18945963, 20194722]
REL complex induces transcription of ALOX5AP [DoRothEA-A, ExTRI, HTRI, TRRUST; PMID 15625306, 18945963, 20194722]
RELA complex induces transcription of ALOX5AP [DoRothEA-A, ExTRI, HTRI, TRRUST; PMID 15625306, 18945963, 20194722]
RELA+RELB complex induces transcription of ALOX5AP [DoRothEA-A, ExTRI, HTRI, TRRUST; PMID 15625306, 18945963, 20194722]
RELB complex induces transcription of ALOX5AP [DoRothEA-A, ExTRI, HTRI, TRRUST; PMID 15625306, 18945963, 20194722]
REL+RELA complex induces transcription of ALOX5AP [DoRothEA-A, ExTRI, HTRI, TRRUST; PMID 15625306, 18945963, 20194722]
REL+RELB complex induces transcription of ALOX5AP [DoRothEA-A, ExTRI, HTRI, TRRUST; PMID 15625306, 18945963, 20194722]
NFKB1 (Nuclear factor NF-kappa-B p105 subunit) induces transcription of ALOX5AP [DoRothEA-A, ENCODE-distal, HTRI, HTRIdb, TRRUST, DoRothEA confidence A; PMID 15625306, 20194722]
AR (Androgen receptor) regulates transcription of ALOX5AP [HTRIdb; PMID 20610535]
CEBPA (CCAAT/enhancer-binding protein alpha) induces transcription of ALOX5AP [DoRothEA-A, HTRI, HTRIdb, PAZAR, RegNetwork, TRED, DoRothEA confidence A; PMID 12571239]
CEBPB (CCAAT/enhancer-binding protein beta) induces transcription of ALOX5AP [HTRI, HTRIdb, DoRothEA confidence D; PMID 12571239]
CEBPD (CCAAT/enhancer-binding protein delta) induces transcription of ALOX5AP [DoRothEA-A, HTRI, HTRIdb, RegNetwork, TRED, DoRothEA confidence A; PMID 12571239]
CEBPG (CCAAT/enhancer-binding protein gamma) induces transcription of ALOX5AP [ExTRI, NTNU.Curated; PMID 15625306]
FOXP3 (Forkhead box protein P3) regulates transcription of ALOX5AP [HTRIdb; PMID 20554955]
RELA (Transcription factor p65) induces transcription of ALOX5AP [HOCOMOCO, JASPAR, TRRUST, DoRothEA confidence C; PMID 20194722]
Transcription factors without a cited paper, each regulates transcription of ALOX5AP: E2F1 [PAZAR, RegNetwork, TRED, DoRothEA confidence A]
hsa-miR-135a targets the mRNA of ALOX5AP [miRecords; PMID 20194722]
hsa-miR-199a-5p targets the mRNA of ALOX5AP [miRecords; PMID 20194722]
Small molecules without a cited paper, each acts on ALOX5AP: 60750 [CancerDrugsDB]

Intercellular roles and location: intracellular, transmembrane